Phytosphingosine (cpd08926) in ModelSEED biochemistry

formula C18H40NO3, charge 1, mass 318.0; SMILES CCCCCCCCCCCCCC[C@@H](O)[C@@H](O)[C@@H]([NH3+])CO; InChIKey AERBNCYCJBRYDG-KSZLIROESA-O

Synonyms: (2S,3S,4R)-1,3,4-trihydroxyoctadecan-2-aminium; (4R)-hydroxysphinganine; 4-D-Hydroxysphinganine; 4-hydroxysphinganine; 4-hydroxysphinganine(1+); 4-hydroxysphinganinium(1+); 4R-hydroxasphinganine; 4R-hydroxysphinganine (C18)

KEGG C12144; MetaCyc PHYTOSPINGOSINE; ChEBI 64124; BiGG psphings

Formed in:
- NADPH + O2 + H+ + Sphinganine => H2O + NADP + Phytosphingosine (rxn04381, EC 1.14.-.-, 1.14.13.169)
- H2O + H+ + Ceramide II <=> Carboxylic acid + Phytosphingosine (rxn04383, EC 3.5.1.23)
- H2O + Phytosphingosine 1-phosphate <=> Phosphate + H+ + Phytosphingosine (rxn09579)
- H2O + Ceramide II <=> Phytosphingosine (rxn13175)
- H2O + Phytoceramides <=> Phytosphingosine + Carboxylates (rxn19282, EC 3.5.1.23)
- H2O + phytosphingosine-1-P => Phosphate + Phytosphingosine (rxn26746)
- NADPH + O2 + Sphinganine => NADP + Phytosphingosine (rxn31014)
- H2O + H+ + Ceramide II <=> Phytosphingosine + Fatty acid (rxn39730)
- O2 + 2 H+ + Sphinganine + 2 FERROCYTOCHROME-B5 <=> H2O + Phytosphingosine + 2 FERRICYTOCHROME-B5 (rxn44894, EC 1.14.18.5)
- H2O + Alpha-hydroxyphytoceramides <=> Phytosphingosine + 2-Hydroxy carboxylate (rxn45820)
- O2 + 2 H+ + Sphinganine + 2 Fe(II)-[cytochrome b5] <=> H2O + Phytosphingosine + 2 Fe(III)-[cytochrome b5] (rxn50200)
- H2O + N-hexadecanoyl-(4R)-hydroxysphinganine <=> Palmitate + Phytosphingosine (rxn50234)
- H2O + N-hexacosanoyl-4-hydroxysphinganine <=> Phytosphingosine + hexacosanoate (rxn50243)
- H2O + N-tetracosanoyl-4-hydroxysphinganine <=> tetracosanoate + Phytosphingosine (rxn50245)
- H2O [inside] + ATP [inside] + Phytosphingosine [inside] => ADP [inside] + Phosphate [inside] + H+ [inside] + Phytosphingosine [outside] (rxn50854)
- H2O + N-dodecanoyl-(4R)-hydroxysphinganine <=> ddca + Phytosphingosine (rxn51364)
- H2O + N-octadecanoyl-4-hydroxysphinganine <=> ocdca + Phytosphingosine (rxn52004)
- H2O + N-(11Z-eicosenoyl)-(4R)-hydroxysphinganine <=> Phytosphingosine + Icosenoic acid (rxn52067)
- H2O + N-(9Z-octadecenoyl)-(4R)-hydroxysphinganine <=> Oleate + Phytosphingosine (rxn52068)
- H2O + N-(5Z,8Z,11Z,14Z-eicosatetraenoyl)-(4R)-hydroxysphinganine <=> Arachidonate + Phytosphingosine (rxn52071)
Consumed in:
- Phytosphingosine + C26-CoA <=> CoA + H+ + Ceramide II (rxn07110, EC 2.3.1.24)
- ATP + Phytosphingosine <=> ADP + Phytosphingosine 1-phosphate (rxn09578)
- Phytosphingosine + Hexacosanoyl-CoA <=> CoA + 2 H+ + Ceramide-2 Phytosphingosine:n-C26:0) (rxn09602)
- Phytosphingosine + Lignoceroyl-CoA <=> CoA + H+ + Ceramide-2 Phytosphingosine:n-C24:0) (rxn09603)
- Phytosphingosine + Long-chain acyl-CoA <=> CoA + Ceramide II (rxn13021)
- O2 + Phytosphingosine + Donor-H2 <=> 2 H2O + Acceptor + 4-hydroxy-trans-8-sphingenine (rxn17122, EC 1.14.19.4)
- ATP + Phytosphingosine <=> ADP + H+ + phytosphingosine-1-P (rxn21744, EC 2.7.1.91)
- Phytosphingosine + Aldehydes <=> 3 H+ + Phytoceramides (rxn26739)
- Phytosphingosine + tetracosanoyl-CoA  (n-C24:0CoA) <=> CoA + H+ + Ceramide-2 Phytosphingosine:n-C24:0) (rxn39072)
- Phytosphingosine + VERY-LONG-CHAIN-FATTY-ACYL-COA <=> CoA + H+ + Phytoceramides (rxn48464)
- Phytosphingosine + cerotoyl-CoA <=> CoA + H+ + N-hexacosanoyl-4-hydroxysphinganine (rxn50176)
- Phytosphingosine + 2-hydroxyhexacosanoyl-CoA <=> CoA + H+ + N-(2-hydroxyhexacosanyl)-(4R)-hydroxysphinganine (rxn50196)
- Phytosphingosine + Lignoceroyl-CoA <=> CoA + H+ + N-tetracosanoyl-4-hydroxysphinganine (rxn50213)
- strcoa + Phytosphingosine <=> CoA + H+ + N-octadecanoyl-4-hydroxysphinganine (rxn55581)
- Palmitoyl-CoA + Phytosphingosine <=> CoA + H+ + N-hexadecanoyl-(4R)-hydroxysphinganine (rxn55582)
- Phytosphingosine + Docosenoyl-CoA <=> CoA + H+ + N-(13Z-docosenoyl)-4R-hydroxysphinganine (rxn55591)
- Icosanoyl-CoA + Phytosphingosine <=> CoA + H+ + N-eicosanoyl-(4R)-hydroxysphinganine (rxn55903)
- Phytosphingosine + Behenoyl-CoA <=> CoA + H+ + N-docosanoyl-(4R)-hydroxysphinganine (rxn55904)
- Phytosphingosine + 30-hydroxytriacontanoyl-CoA <=> CoA + H+ + N-(30-hydroxytriacontanoyl)-phytosphingosine (rxn58921)